Organism: Homo sapiens
Source: CORUM
Cell line: HEK293 cells
Purification: coimmunoprecipitation
Reference: PMID 11090355

Subunits (3):
- ARRB2 (arrestin beta 2): Beta-arrestin-2
- MAP2K4 (mitogen-activated protein kinase kinase 4): Dual specificity mitogen-activated protein kinase kinase 4
- MAP3K5 (mitogen-activated protein kinase kinase kinase 5): Mitogen-activated protein kinase kinase kinase 5

Complex: ARRB2-MAP2K4-MAP3K5 complex
The data suggest that ASK1 binds directly to beta -arrestin 2, and MKK4 interacts indirectly with beta -arrestin 2 via ASK1 or JNK3, thus forming a complete MAPK module.
Synonyms: MKK4-ARRB2-ASK1 complex
Functions: MAPK cascade; JNK cascade
